Phyhip (MGI:MGI:1860417)
Organism: Mus musculus
Type: Gene Ontology causal activity model

Annotated activities:
- Phyhip has protein binding; input Adgrb1 [physical interaction: PMID 11245925]
- Phyhip has protein binding; input Phyh [physical interaction: PMID 10686344]